Left side:
- N(4)-(alpha-D-Man-(1->2)-alpha-D-Man-(1->2)-alpha-D-Man-(1->3)-[alpha-D-Man-(1->2)-alpha-D-Man-(1->3)-[alpha-D-Man-(1->2)-alpha-D-Man-(1->6)]-alpha-D-Man-(1->6)]-beta-D-Man-(1->4)-beta-D-GlcNAc-(1->4)-beta-D-GlcNAc)-L-asparaginyl-[protein] (N-glucan mannose isomer 9A1,2,3B1,2,3): GENERIC:14356; reactive part an N(4)-[alpha-D-Man-(1->2)-alpha-D-Man-(1->2)-alpha-D-Man-(1->3)-[alpha-D-Man-(1->2)-alpha-D-Man-(1->3)-[alpha-D-Man-(1->2)-alpha-D-Man-(1->6)]-alpha-D-Man-(1->6)]-beta-D-Man-(1->4)-beta-D-GlcNAc-(1->4)-beta-D-GlcNAc]-L-Asn residue (CHEBI:139493)
- H2O [water]: CHEBI:15377; formula H2O, charge 0; SMILES O
Right side:
- alpha-D-Man-(1->2)-alpha-D-Man-(1->2)-alpha-D-Man-(1->3)-[alpha-D-Man-(1->2)-alpha-D-Man-(1->3)-[alpha-D-Man-(1->2)-alpha-D-Man-(1->6)]-alpha-D-Man-(1->6)]-beta-D-Man-(1->4)-beta-D-GlcNAc [α-D-Man-(1→2)-α-D-Man-(1→2)-α-D-Man-(1→3)-[α-D-Man-(1→2)-α-D-Man-(1→3)-[α-D-Man-(1→2)-α-D-Man-(1→6)]-α-D-Man-(1→6)]-β-D-Man-(1→4)-β-D-GlcNAc]: CHEBI:91284; formula C62H105NO51, charge 0; SMILES CC(=O)N[C@@H]1[C@@H](O)[C@H](O[C@@H]2O[C@H](CO[C@H]3O[C@H](CO[C@H]4O[C@H](CO)[C@@H](O)[C@H](O)[C@@H]4O[C@H]4O[C@H](CO)[C@@H](O)[C@H](O)[C@@H]4O)[C@@H](O)[C@H](O[C@H]4O[C@H](CO)[C@@H](O)[C@H](O)[C@@H]4O[C@H]4O[C@H](CO)[C@@H](O)[C@H](O)[C@@H]4O)[C@@H]3O)[C@@H](O)[C@H](O[C@H]3O[C@H](CO)[C@@H](O)[C@H](O)[C@@H]3O[C@H]3O[C@H](CO)[C@@H](O)[C@H](O)[C@@H]3O[C@H]3O[C@H](CO)[C@@H](O)[C@H](O)[C@@H]3O)[C@@H]2O)[C@@H](CO)O[C@H]1O
- an N(4)-[beta-D-GlcNAc]-L-asparaginyl-[protein]: GENERIC:20277; reactive part an N(4)-[beta-D-GlcNAc]-L-asparaginyl residue (CHEBI:192716)
Reaction SMILES (left to right): *N[C@@H](CC(=O)N[C@@H]1O[C@H](CO)[C@@H](O[C@@H]2O[C@H](CO)[C@@H](O[C@@H]3O[C@H](CO[C@H]4O[C@H](CO[C@H]5O[C@H](CO)[C@@H](O)[C@H](O)[C@@H]5O[C@H]5O[C@H](CO)[C@@H](O)[C@H](O)[C@@H]5O)[C@@H](O)[C@H](O[C@H]5O[C@H](CO)[C@@H](O)[C@H](O)[C@@H]5O[C@H]5O[C@H](CO)[C@@H](O)[C@H](O)[C@@H]5O)[C@@H]4O)[C@@H](O)[C@H](O[C@H]4O[C@H](CO)[C@@H](O)[C@H](O)[C@@H]4O[C@H]4O[C@H](CO)[C@@H](O)[C@H](O)[C@@H]4O[C@H]4O[C@H](CO)[C@@H](O)[C@H](O)[C@@H]4O)[C@@H]3O)[C@H](O)[C@H]2NC(C)=O)[C@H](O)[C@H]1NC(C)=O)C(*)=O.[H]O[H]>>CC(=O)N[C@@H]1[C@@H](O)[C@H](O[C@@H]2O[C@H](CO[C@H]3O[C@H](CO[C@H]4O[C@H](CO)[C@@H](O)[C@H](O)[C@@H]4O[C@H]4O[C@H](CO)[C@@H](O)[C@H](O)[C@@H]4O)[C@@H](O)[C@H](O[C@H]4O[C@H](CO)[C@@H](O)[C@H](O)[C@@H]4O[C@H]4O[C@H](CO)[C@@H](O)[C@H](O)[C@@H]4O)[C@@H]3O)[C@@H](O)[C@H](O[C@H]3O[C@H](CO)[C@@H](O)[C@H](O)[C@@H]3O[C@H]3O[C@H](CO)[C@@H](O)[C@H](O)[C@@H]3O[C@H]3O[C@H](CO)[C@@H](O)[C@H](O)[C@@H]3O)[C@@H]2O)[C@@H](CO)O[C@H]1O.*N[C@@H](CC(=O)N[C@@H]1O[C@H](CO)[C@@H](O)[C@H](O)[C@H]1NC(C)=O)C(*)=O
Status: approved, chemically balanced.

Literature: PMID:36973249, PMID:29760474

These participants make up RHEA:83999: N(4)-(alpha-D-Man-(1->2)-alpha-D-Man-(1->2)-alpha-D-Man-(1->3)-[alpha-D-Man-(1->2)-alpha-D-Man-(1->3)-[alpha-D-Man-(1->2)-alpha-D-Man-(1->6)]-alpha-D-Man-(1->6)]-beta-D-Man-(1->4)-beta-D-GlcNAc-(1->4)-beta-D-GlcNAc)-L-asparaginyl-[protein] (N-glucan mannose isomer 9A1,2,3B1,2,3) + H2O = alpha-D-Man-(1->2)-alpha-D-Man-(1->2)-alpha-D-Man-(1->3)-[alpha-D-Man-(1->2)-alpha-D-Man-(1->3)-[alpha-D-Man-(1->2)-alpha-D-Man-(1->6)]-alpha-D-Man-(1->6)]-beta-D-Man-(1->4)-beta-D-GlcNAc + an N(4)-[beta-D-GlcNAc]-L-asparaginyl-[protein]
